Pathway figure: Working hypothesis of Glial Molecular Mechanisms Implicated in the Pathogenesis of POI
Paper: Postoperative Ileus and Postoperative Gastrointestinal Tract Dysfunction: Pathogenic Mechanisms and Novel Treatment Strategies Beyond Colorectal Enhanced Recovery After Surgery Protocols. Elvio Mazzotta, et al. Front Pharmacol. 2020;11:583422. PMC7774512, F3
Possible Homo sapiens genes, matched automatically to the figure's text: IL16, IL1B, S100B, PPARA

Caption: Working hypothesis of Glial Molecular Mechanisms Implicated in the Pathogenesis of POI. Under normal physiological conditions, glial cells modulate motility by interacting with neural-motor components of the gut. Glia communicate with each other and the ENS via Ca2+ waves and release of gliotransmitters. Recent evidence has revealed a number of potential glial targets implicated in the pathogenesis of POI and POGD. Gut surgical trauma and manipulation induces a reactive enteric glial phenotype that contributes to the overall neuroinflammation and GI dysmotility. Experimental evidence in reactive glia suggests that a variety of glial molecular signaling mechanisms may be operating in POI. These include 1) abnormal mechanosensation, 2) purinergic pathways via ATP, 3) the IL1β/IL1R Signaling Pathway, 4) the ET-1/ETBR signalling pathway, 5) the s100β-RAGE/iNOS/NO signaling pathway, and 6) a PPARα signaling pathway targeted by PEA to inhibit inflammation.
